An overview of signaling by the EGF family (with EGF and EGFR/ErbB1 as example) from cell surface down to the nucleus (without taking into account endocytic trafficking and recycling of the receptor)
Aptamers and Their Potential to Selectively Target Aspects of EGF, Wnt/β-Catenin and TGFβ–Smad Family Signaling. Andrea Conidi, et al. Int J Mol Sci. 2013 Apr;14(4):6690-6719. PMC3645661, F1

An overview of signaling by the EGF family (with EGF and EGFR/ErbB1 as example) from cell surface down to the nucleus (without taking into account endocytic trafficking and recycling of the receptor). In the absence of ligand (left panel), LRIG1, a negative regulator (red line), binds to the EGFR and both are degraded by less well-studied mechanisms. In addition, unliganded EGFR can also be sent into E3 ubiquitin ligase-Socs4/5-assisted ubiquitylation and degradation. In the presence of ligand (middle and right panel), still two outcomes are possible. In the first, positive signaling (green arrows) is initiated via Grb2, resulting in activation of downstream kinase cascades Raf–Mek–Erk (Erk or Mapk) and PI3K–PDK–Akt, which is a prototypic survival pathway that is constitutively activated in many types of cancer. The latter cascades are also subject to negative regulation exerted by dual-specificity phosphatases (Dusp) and the tumor-suppressor PTEN, respectively. In the nucleus, Erk teams up with an activated TF to induce transcription of cell proliferation genes. In the second, degradation versus recycling is still an option, one initiated via Grb2 and one—also in a ligand-dependent manner—where LRIG1-Cbl (Cbl is an E3 ubiquitin–protein ligase) and probably direct EGFR–Cbl interaction ensure full ubiquitylation and hence degradation of the EGFRs. Finally, also RALT, a pan-ErbB inhibitor, acts at this level: it inhibits EGFR allosteric kinase activation. Grey boxes highlight the aptamers discussed in the main text, together with the references.

Candidate Homo sapiens genes, from OCR of the figure and alias matching: EGF, LRIG1, EGFR, CBL, SOCS4, GRB2, PTEN, MTOR, TF
